Target: CTIF
Organism: Homo sapiens
Identifier: O43310
Protein name: CBP80/20-dependent translation initiation factor

Regulation collected from pathway and interaction resources:
AR (Androgen receptor) regulates transcription of CTIF [HTRIdb; PMID 20610535]
E2F4 (Transcription factor E2F4) regulates transcription of CTIF [HTRIdb; PMID 17531812]
ESR2 (Estrogen receptor beta) induces transcription of CTIF [HTRI, HTRIdb, DoRothEA confidence D; PMID 20034404]
FOXP3 (Forkhead box protein P3) regulates transcription of CTIF [HTRIdb; PMID 20554955]
Binding partners, no direction known: DDX19A [HINT, HuRI, IntAct; PMID 33961781, 32296183]; DDX19B [HINT, HuRI; PMID 33961781]; MIF4GD [HINT, HuRI; PMID 33961781]

Intercellular roles and location: intracellular